conserved hypothetical protein (PA4511)

Organism: Pseudomonas aeruginosa PAO1
Location: Cytoplasmic
General function: carbohydrate metabolic process
Specific function: catalytic activity